Pathway: malonyl-CoA biosynthesis
Organism: Limosilactobacillus reuteri subsp. reuteri (strain JCM 1112) (Lactobacillus reuteri)

Class: Lipid metabolism

Sub-pathway: malonyl-CoA from acetyl-CoA
Step 1 of 1: Acetyl-coenzyme A carboxylase carboxyl transferase subunit beta, gene accD (LAR_0919), UniProt B2G7K3, EC 2.1.3.15
  N(6)-carboxybiotinyl-L-lysyl-[protein] + acetyl-CoA = N(6)-biotinyl-L-lysyl-[protein] + malonyl-CoA [RHEA:54728]
  Cofactors: Zn(2+)
  Location: Cytoplasm
  Function: Component of the acetyl coenzyme A carboxylase (ACC) complex. Biotin carboxylase (BC) catalyzes the carboxylation of biotin on its carrier protein (BCCP) and then the CO(2) group is transferred by the transcarboxylase to acetyl-CoA to form malonyl-CoA.
  Evidence for the pathway: by sequence model
